putrescine biosynthesis II

Organisms with evidence: Populus trichocarpa, Arabidopsis thaliana
Source: PlantCyc 17.0

Reactions in order:
1. L-arginine + H+ => agmatine + CO2 (EC 4.1.1.19; ARGDECARBOX-RXN)
   enzyme: arginine decarboxylase [Arabidopsis thaliana], encoded by ADC2 (AT4G34710)
   enzyme: arginine decarboxylase [Brassica juncea], encoded by MADC3; evidence: PMID 12060267. Note: A cDNA clone was isolated from tissues of Brassica juncea. The cDNA encoded a nucleotide sequence with identity to ADC of plants. The gene was recombinantly expressed in E.coli and functionally characterized under stress conditions. Under normal conditions MADC transcripts are found in stem and roots, under stress conditions such as chilling and salt, the transcripts accumulate in leaves
   enzyme: arginine decarboxylase [Solanum lycopersicum], encoded by ADC; evidence: PMID 8022938. Note: A cDNA clone was isolated from pericarp of Solanum lycopersicum and the cDNA was recombinantly expressed and functionally characterized. The encoded protein shares 47% identity with oat argnine decarboxylase and converts L-arginine to agmatine. The transcripts are upregulated particularly during the breaker stage of fruit ripening.
   enzyme: arginine decarboxylase [Pisum sativum], encoded by ADC; evidence: PMID 7548836. Note: A cDNA clone was isolated from parthenocaric fruits of Pea. The cDNA was recombinantly expressed in E.coli and functionally characterized and found to be similar to ADC of plants. The transcripts were found in young fruits and reproductive tissues at higher levels than in leafs, stems and roots. The gene is developmentally regulated in young fruits.
   enzyme: arginine decarboxylase [Brassica juncea], encoded by MADC2; evidence: PMID 12060267. Note: A cDNA clone was isolated from tissues of Brassica juncea. The cDNA encoded a sequence that has identity with ADC of plants. This was recombinantly expressed in E.coli and functionally characterized under stress conditions, it was shown that the MADC2 was upregulated in leaves, and under regular conditions, the transcripts are found expressing only in stems and roots.
   enzyme: arginine decarboxylase [Avena sativa], encoded by SPE1; evidence: PMID 2266946. Note: A protein with enzyme activity of arginine decarboxylase was purified from oat leaves. And based on the protein sequence a cDNA encoding the enzyme was isolated and transformed in E.coli. The ORF has a molecular weight of 66.7 KDa, the purified protein was 24 kDa and the western blot analysis with antibodies shows two pepetides of 34 and 24 KDa, te authors interpret this as a preprotein processing
2. H2O + agmatine => ammonium + N-carbamoylputrescine (EC 3.5.3.12; AGMATINE-DEIMINASE-RXN)
   enzyme: agmatine iminohydrolase [Arabidopsis thaliana], gene not recorded; evidence: PMID 12782327. Note: The Arabidopsis gene encoding agmatine iminohydrolase was expressed in E. coli. The protein was expressed as a C-terminal His6 tag fusion protein and purified by Ni2+-chelate affinity chromatography to apparent homogeneity. The purified recombinant protein was shown to convert agmatine to N-carbamoylputrescine and ammonia.
3. 2 H+ + N-carbamoylputrescine + H2O => putrescine + CO2 + ammonium (EC 3.5.1.53; N-CARBAMOYLPUTRESCINE-AMIDASE-RXN)
   enzyme: N-carbamolyputrescine amidohydrolase [Arabidopsis thaliana], gene not recorded; evidence: PMID 12435743

Genes (5): ADC2, MADC3, ADC, MADC2, SPE1

Identifier: PWY-43
Pathway class: Putrescine Biosynthesis
Part of: superpathway of polyamine biosynthesis II
Linked pathways: putrescine -> spermidine biosynthesis I
References: PMID 11299393, 12435743, 11537482, 17097300, 12782327, 11576438

Summary:
General Information: The polyamines (the most common of which are putrescine, spermidine and spermine) are a group of positively charged organic polycations that are involved in many biological processes, including binding to nucleic acids, stabilizing membranes, and stimulating several enzymes. In plants, polyamines have been involved in senescence and morphogenesis [PMID 11537482]. Their specific molecular functions in vivo are however not yet fully understood. putrescine and spermidine are found in all life forms, and spermine is found mostly in eukaryotes. putrescine is formed from L-arginine by arginine decarboxylase (ADC) (this pathway or, putatively, via putrescine biosynthesis I). [Note: putrescine can also be formed directly from L-ornithine by ornithine decarboxylase (ODC; EC 4.1.1.7). However, it has been shown in the literature that Arabidopsis thaliana most likely lacks enzymes catalyzing reaction EC 4.1.1.17 [PMID 11576438] (but is present in other plant species).] There are two flavors of the ADC pathway. In both cases L-arginine is first converted to agmatine by a biosynthetic arginine decarboxylase. However, in enterobacteria and mycobacteria agmatine is converted directly to putrescine by the enzyme agmatinase (this pathway), while in higher plants, Pseudomonas spp., Aeromonas spp., and lactic bacteria, agmatine is first hydrolyzed by agmatine deiminase into N-carbamoylputrescine and ammonia, and putrescine is formed by removal of the ureido group from N-carbamoylputrescine by the enzyme N-carbamoylputrescine amidohydrolase (this pathway).
